Ortholog: AraC family transcriptional regulator, exoenzyme S synthesis regulatory protein ExsA
KEGG ortholog K20968
Symbol: exsA

## Pathways
- Biofilm formation - Pseudomonas aeruginosa (map02025)

## Functional classification
- KEGG Orthology (KO) > Brite Hierarchies > Protein families: genetic information processing > Transcription factors
- Transcription factors > Prokaryotic type > Helix-turn-helix > AraC family

## Genes in model organisms
- Pseudomonas aeruginosa PAO1: exsA

## Cross-references
- COG: COG2207

## References
- Frank DW and Iglewski BH. Cloning and sequence analysis of a trans-regulatory locus required for exoenzyme S synthesis in Pseudomonas aeruginosa. J Bacteriol 173:6460-8 (1991) PMID:1655713
